cytosolic carboxypeptidase protein 4
KEGG ortholog K23436
Symbol: AGBL1, CCP4
EC: 3.4.17.24

Diseases
  Fuchs corneal dystrophy (H00960)

Functional classification
  KEGG Orthology (KO) > Brite Hierarchies > Protein families: metabolism > Peptidases and inhibitors
  Enzymes > 3. Hydrolases > 3.4  Acting on peptide bonds (peptidases) > 3.4.17  Metallocarboxypeptidases > 3.4.17.24  tubulin-glutamate carboxypeptidase
  Peptidases and inhibitors > Metallo peptidases > Family M14: carboxypeptidase A family

Genes in model organisms
  Homo sapiens (human): AGBL1
  Mus musculus (house mouse): Agbl1
  Rattus norvegicus (rat): Agbl1
  Danio rerio (zebrafish): agbl1

References
  Rogowski K et al. A family of protein-deglutamylating enzymes associated with neurodegeneration. Cell 143:564-78 (2010) doi:10.1016/j.cell.2010.10.014
